The Ryanodine-Inositol 1,4,5-triphosphate Receptor Ca2+ Channel (RIR-CaC) Family (TC 1.A.3)

Transporter Classification Database family. Class 1: Channels/Pores; subclass 1.A: α-Type Channels. Superfamily: VIC Superfamily.

Ryanodine (Ry)-sensitive and inositol 1,4,5-triphosphate (IP3)-sensitive Ca2+-release channels function in the release of Ca2+ from intracellular storage sites in animal cells and thereby regulate various Ca2+-dependent physiological processes (Van Petegem 2012). They consist of (1) an N-terminal ligand binding domain, (2) a central modulatory domain and (3) a C-terminal channel-forming domain. The 3-D structure (2.2 Å) of the inositol 1,3,5-triphosphate receptor of an IP3 receptor has been solved (Bosanac et al., 2002). Structural and functional conservation of key domains in InsP(3) and ryanodine receptors has been reviewed (Seo et al., 2012). Members of the VIC (1.A.1), RIR-CaC (2.A.3) and TRP-CC (1.A.4) families have similar transmembrane domain structures, but very different cytosolic doman structures (Mio et al. 2008). Ryanodine receptor regulation occurs by intramolecular interaction between cytoplasmic and transmembrane domains (George et al. 2004).

RyR1 activation is regulated by several proteins from both the cytoplasm and lumen of the SR. Chen and Kudryashev 2020 reported the structure of RyR1 (TC# 1.A.3.1.2) from native SR membranes in closed and open states. Compared to previously reported structures of purified RyR1, the new structures reveal helix-like densities traversing the bilayer approximately 5 nm from the RyR1 transmembrane domain and sarcoplasmic extensions linking RyR1 to a putative calsequestrin network. The primary conformation of RyR1 in situ and its structural variations were reported (Chen and Kudryashev 2020). The activation of RyR1 is associated with changes in membrane curvature and movement in the sarcoplasmic extensions. The G4911E mutation in GdRyR may be a potential mechanism for the development of resistance to diamide insecticides in Galeruca daurica (a leaf beetle) (Ren et al. 2022).

Ry receptors occur primarily in muscle cell sarcoplasmic reticular (SR) membranes, and IP3 receptors occur primarily in brain cell endoplasmic reticular (ER) membranes where they effect release of Ca2+ into the cytoplasm upon activation (opening) of the channel. They are redox sensors, possibly providing a partial explanation for how they control cytoplasmic Ca2+. Ry receptors have been identified in heart mitochondria, and these provide the main pathway for Ca2+ entry (Beutner et al., 2001). Sun et al. (2011) have demonstrated oxygen-coupled redox regulation of the skeletal muscle ryanodine receptor-Ca2+ release channel (RyR1) by NADPH oxidase 4.

The Ry receptors are activated as a result of the activity of dihydropyridine-sensitive Ca2+ channels. Ry receptors, IP3 receptors, and dihydropyridine-sensitive Ca2+ channels (TC#1.A.1.11.2) are members of the voltage-sensitive ion channel (VIC) superfamily (TC#1.A.1). Dihydropyridine-sensitive channels are present in the T-tubular systems of muscle tissues. Ry receptor 2 dysfunction leads to arrhythmias, alterred myocyte contraction during the process of EC (excitation-contraction) coupling, and sudden cardiac death (Thomas et al., 2007). Neomycin is a RyR blocker which serves as a pore plug and a competitive antagonist at a cytoplasmic Ca2+ binding site that causes allosteric inhibition (Laver et al., 2007). The cytoplasmic domain of RyR1, which is primarily expressed in skeletal muscle, interacts with Ca2+ and Mg2+ ions, ligands such as ATP, caffeine and ryanodine, and accessory proteins such as calmodulin (CaM; TC# 8.A.82) (Chen and Kudryashev 2020). CaM in its Ca2+-unbound form is a weak agonist of RyR1, while in its Ca2+-bound form it is an RyR1 antagonist. A 10-kDa protein, S100A1, capable of increasing the open probability of RyR1, may compete with CaM for the same binding site on the receptor. In the SR lumen, the major Ca2+-buffering protein, calsequestrin (CSQ; TC# 8.A.88), interacts with RyR1 indirectly through the membrane-anchored proteins triadin TC# 8.A.28.1.3) and junctin (TC# 8.A.28.1.4), each of which has a single TMS and a disordered intra-SR domain. CSQ has two isoforms: CSQ1, which interacts with RyR1 in skeletal muscle, and CSQ2, which interacts with RyR2, a form primarily expressed in cardiac muscle. CSQ polymerizes in a Ca2+-dependent manner and regulates the activity of RyR1. Biochemical analysis suggests that CSQ1 is the major protein component found in the sarcoplasmic reticulum at its junction with T-tubules (Chen and Kudryashev 2020).

Ry receptors are homotetrameric complexes with each subunit exhibiting a molecular size of over 500,000 daltons (about 5,000 amino acyl residues). They possess C-terminal domains with six putative transmembrane α-helical spanners (TMSs). Putative pore-forming sequences occur between the fifth and sixth TMSs as suggested for members of the VIC family. Recently an 8 TMS topology with four hairpin loops has been suggested (Du et al., 2002). The large N-terminal hydrophilic domains and the small C-terminal hydrophilic domains are localized to the cytoplasm. Low resolution 3-dimensional structural data are available. Mammals possess at least three isoforms which probably arose by gene duplication and divergence before divergence of the mammalian species. Homologues are present in Drosophila melanogaster and Caenorabditis elegans. Interactions of RyRs with insecticides and drugs has been reviewed (Sun and Xu 2019).

Tetrameric cardiac and skeletal muscle sarcoplasmic reticular ryanodine receptors (RyR) are large (~2.3 MDa). The complexes include signaling proteins such as 4 FKBP12 molecules, protein kinases, phosphatases, etc. They modulate the activity of and the binding of immunophilin to the channel. FKBP12 is required for normal gating as well as coupled gating between neighboring channels. PKA phosphorylation of RyR dissociates FKBP12 yielding increased Ca2+ sensitivity for activation, part of the excitation-contraction (fight or flight) response (Gaburjakova et al., 2001).

RyR1 (TC# 1.A.3.1.2) is an intracellular calcium (Ca2+) release channel required for skeletal muscle contraction. des Georges et al. 2016 presented cryo-EM reconstructions of RyR1 in multiple functional states, revealing the structural basis of channel gating and ligand-dependent activation. Binding sites for the channel activators Ca2+, ATP, and caffeine were identified at interdomain interfaces of the C-terminal domain. Either ATP or Ca2+ alone induces conformational changes in the cytoplasmic assembly ('priming'), without pore dilation. In contrast, in the presence of all three activating ligands, high-resolution reconstructions of open and closed states of RyR1 were obtained from the same sample, enabling analyses of conformational changes associated with gating. Gating involves global conformational changes in the cytosolic assembly accompanied by local changes in the transmembrane domain, which include bending of the S6 transmembrane segment and consequent pore dilation, displacement, and deformation of the S4-S5 linker and conformational changes in the pseudo-voltage-sensor domain (des Georges et al. 2016).

IP3 receptors resemble Ry receptors in many respects (Mikoshiba, 2012). (1) They are homotetrameric complexes with each subunit exhibiting a molecular size of over 300,000 daltons (about 2,700 amino acyl residues). (2) They possess C-terminal channel domains that are homologous to those of the Ry receptors. (3) The channel domains possess six putative TMSs and a putative channel lining region between TMSs 5 and 6. (4) Both the large N-terminal domains and the smaller C-terminal tails face the cytoplasm. (5) They possess covalently linked carbohydrate on extracytoplasmic loops of the channel domains. (6) They have three currently recognized isoforms (types 1, 2, and 3) in mammals which are subject to differential regulation and have different tissue distributions. They co-localize with Orai channels (1.A.52) in pancreatic acinar cells (Lur et al., 2011).

IP3 receptors possess three domains: N-terminal IP3-binding domains, central coupling or regulatory domains and C-terminal channel domains. Channels are activated by IP3 binding, and like the Ry receptors, the activities of the IP3 receptor channels are regulated by phosphorylation of the regulatory domains, catalyzed by various protein kinases. They predominate in the endoplasmic reticular membranes of various cell types in the brain but have also been found in the plasma membranes of some nerve cells derived from a variety of tissues.

Specific residues in the putative pore helix, selectivity filter and S6 transmembrane helix of the IP3 receptor, have been mutated (Schug et al., 2008) in order to examine their effects on channel function. Mutation of 5 of 8 highly conserved residues in the pore helix/selectivity filter region inactivated the channel. Channel function was also inactivated by G2586P and F2592D mutations. These studies defined the pore-forming segment in IP (Schug et al., 2008).

The channel domains of the Ry and IP3 receptors comprise a coherent family that shows apparent structural similarities as well as sequence similarity with proteins of the VIC family (TC #1.A.1). The Ry receptors and the IP3 receptors cluster separately on the RIR-CaC family tree. They both have homologues in Drosophila. Based on the phylogenetic tree for the family, the family probably evolved in the following sequence: (1) A gene duplication event occurred that gave rise to Ry and IP3 receptors in invertebrates. (2) Vertebrates evolved from invertebrates. (3) The three isoforms of each receptor arose as a result of two distinct gene duplication events. (4) These isoforms were transmitted to mammals before divergence of the mammalian species.

In the heart, electrical stimulation of cardiac myocytes increases the open probability of sarcolemmal voltage-sensitive Ca2+ channels and the flux of Ca2+ into the cells. This increases Ca2+ binding to ryanodine receptors (RyR2). Their openings cause cell-wide release of Ca2+, which in turn causes muscle contraction and the generation of the mechanical force required to pump blood. In resting myocytes, RyR2s can also open spontaneously giving rise to spatially-confined Ca2+ release events known as 'sparks.' RyR2s are organized in a lattice to form clusters in the junctional sarcoplasmic reticulum membrane. Walker et al. 2016 demonstrated that the spatial arrangement of RyR2s within clusters strongly influences the frequency of Ca2+ sparks. They showed that the probability of a Ca2+ spark occurring when a single RyR2 in the cluster opens spontaneously can be predicted from the precise spatial arrangements of the RyR2s.

Large-conductance Ca2+ release channels, ryanodine receptors (RyRs), mediate the release of Ca2+ from the endo/sarcoplasmic reticulum, to the cytoplasm. There are three mammalian RyR isoforms: RyR1 is present in skeletal muscle; RyR2 is in heart muscle; and RyR3 is expressed at low levels in many tissues including the brain, smooth muscle, and slow-twitch skeletal muscle. RyRs form large protein complexes comprising four 560-kD RyR subunits, four approximately 12-kD FK506-binding proteins, and various accessory proteins including calmodulin, protein kinases, and protein phosphatases (Meissner 2017). The greatest sequence similarity amoung RyRs is in the C-terminal region that forms the transmembrane, ion-conducting domain of ~500 aas. The remaining approximately 4,500 aas form the large regulatory cytoplasmic 'foot' structure. Experimental evidence for Ca2+, ATP, phosphorylation, and redox-sensitive sites in the cytoplasmic structure have been described. Exogenous effectors include the two Ca2+ releasing agents caffeine and ryanodine (Meissner 2017).

Diamide insecticides target insect ryanodine receptors (RyRs), causing uncontrolled calcium release from the sarcoplasmic and endoplasmic reticulum. Despite their high potency and species selectivity, several resistance mutations have emerged. The mode of action of different diamide insecticides and the molecular mechanism of resistance mutations, provide clues for the development of novel pesticides that can bypass the resistance mutations (Lin et al. 2024).

The purinergic P2X7 receptor (P2X7R; TC# 1.A.7.1.3) is a unique ATP-gated ion channel that requires unusually high concentrations of extracellular ATP (eATP) for activation, making it a sensor of cellular stress and injury in the central nervous system. A review (Bedetta et al. 2025) provides a comprehensive overview of P2X7R expression and function in glial cells, with a focus on microglia and astrocytes. The molecular characteristics of P2X7R and its distribution in brain cell types are first discussed. In microglia, P2X7R regulates a broad spectrum of processes, including phagocytosis, autophagy, proliferation, and ultimately cell death, underscoring its dual role in neuroprotection and neurotoxicity. In astrocytes, P2X7R contributes to glio-transmission and inflammatory signaling, influencing neuronal excitability and synaptic function. The role of P2X7R in the context of both Alzheimer's disease and epilepsy is discussed, where a dysregulated eATP-P2X7R signaling axis exacerbates neuroinflammation and glial dysfunction. Understanding the cell-specific roles of P2X7R in physiology and pathology provides new insights into glial biology and highlights its potential as a therapeutic target in brain diseases (Bedetta et al. 2025).

The generalized transport reaction catalyzed by members of the RIR-CaC family following channel activation is:

Ca2+ (out, or sequestered in the ER or SR) → Ca2+ (cell cytoplasm).